Organism: Homo sapiens
Source: OmniPath curated transcription factor targets

Targets, with the resources that list them (2):
- MMP1 (matrix metallopeptidase 1): CollecTRI, NTNU.Curated, SIGNOR, TRRUST; PMID 12960175, 20826544
- MMP13 (matrix metallopeptidase 13): CollecTRI, SIGNOR, TRRUST; PMID 12960175

Transcription factor: CITED2 (Cbp/p300 interacting transactivator with ED-rich tail 2)
